Reaction: ATP + 2'-Deoxy-5-hydroxymethylcytidine-5'-diphosphate <-> ADP + 2'-Deoxy-5-hydroxymethylcytidine-5'-triphosphate (SABIO-RK)